Compound: Hydroxy-gamma-sanshool
KEGG compound C17827

## Properties
- Formula: C18H27NO2
- Exact mass: 289.2042
- Mol weight: 289.41

## Classification
- Lipids > FA  Fatty acyls > FA08 Fatty amides > FA0802 N-acyl amines
- Phytochemical compounds > Amino acid related compounds > Others > Amides

## Cross-references
- PubChem: 96024125
- LIPIDMAPS: LMFA08020325
- KNApSAcK: C00039386
- NIKKAJI: J674.645D
